Organism: Homo sapiens
Source: PhosphoSitePlus regulatory sites

Modified sites with a known effect (1):
- Y552 phosphorylation: LHSWRKFyTRLTNSR | domain Frizzled | function: molecular association, regulation | process: carcinogenesis, induced; cell motility, induced | protein binding: Fyn (induced) | PMID 25417160

Protein: FZD2 (frizzled class receptor 2)
Protein type: GPCR, Fz/Smo family; Membrane protein, integral; Membrane protein, multi-pass; Motility/polarity/chemotaxis; Receptor, GPCR
UniProt: Q14332
